Receptor: SMOC2
Organism: Homo sapiens
Protein name: SPARC-related modular calcium-binding protein 2

Ligands in cell-cell communication lists:
- SMOC1 (SPARC-related modular calcium-binding protein 1): listed by ICELLNET v2; PMID 36178190